Pathway figure: Hypothalamic Lipids and the Regulation of Energy Homeostasis.
Paper: Hypothalamic Lipids and the Regulation of Energy Homeostasis. Carlos Diéguez, et al. Obes Facts. 2009 Apr;2(2):126-135. PMC6444804, F2
Automatic matches of the figure's words to Homo sapiens gene names (unchecked): CNTF, FAS, UCP2, AGRP, POMC

Caption: Hypothalamic fatty acid metabolism integrates peripheral signals with neuropeptide systems: Peripheral hormonal and nutrient/metabolic signals operate on the different components of the fatty acid metabolic pathway, modulating the cytoplasmatic pool of malonyl-CoA and palmitoyl-CoA. This effect elicits changes in neuropeptide expression, such as agouti-related protein (AgRP), neuropeptide Y (NPY), cocaine and amphetamine-regulated transcript (CART), and proopiomelanocortin (POMC) by still undefined mechanisms (represented as ?) which ultimately regulates feeding. In addition, current evidence has demonstrated that ghrelin-induced carnitine palmitoyltransferase 1 (CPT1) activation promotes the generation of reactive oxygen species (ROS). Fatty acids and ROS increase uncoupling protein 2(UCP2)-dependent uncoupling activity and UCP2 gene expression which subsequently decreases ROS in a feedback manner, allowing appropriate ghrelin-induced gene transcription. Further work is necessary to demonstrate whether this mechanism (labelled in blue), besides ghrelin, is extensive to other peripheral signals modulating food intake. NrF1 = Nuclear respiratory factor 1.
